diethyl phthalate
organism not stated, Comparative Toxicogenomics Database, MeSH C007379

Diethyl phthalate binds to protein:
- AR (PMID 25349334)
